MNXR199425: undecaprenyldiphospho-muramoylpentapeptide beta-N-acetylglucosaminyltransferase

Reaction: UDP (MNXM1102128) + Und-PP-[beta-D-GlcNAc-(1->4)]-MurNAc-L-Ala-gamma-D-Glu-meso-DAP-D-Ala-D-Lac (MNXM1559550) + H(+) (MNXM1) = UDP-N-acetyl-alpha-D-glucosamine (MNXM1104529) + Und-PP-MurNAc-L-Ala-gamma-D-Glu-meso-DAP-D-Ala-D-Lac (MNXM1559549)
Mass and charge balanced.
Compounds:
- UDP (MNXM1102128; chebi:58223), C9H11N2O12P2, charge -3, SMILES O=C1C=CN([C@@H]2O[C@H](COP(=O)([O-])OP(=O)([O-])[O-])[C@@H](O)[C@H]2O)C(=O)N1
- Und-PP-[beta-D-GlcNAc-(1->4)]-MurNAc-L-Ala-gamma-D-Glu-meso-DAP-D-Ala-D-Lac (MNXM1559550; metacycM:CPD-24848), C95H151N7O29P2, charge -4, SMILES CC(=O)N[C@H]1[C@H](O[C@H]2[C@H](O[C@H](C)C(=O)N[C@@H](C)C(=O)N[C@H](CCC(=O)N[C@@H](CCC[C@@H]([NH3+])C(=O)[O-])C(=O)N[C@H](C)C(=O)O[C@H](C)C(=O)[O-])C(=O)[O-])[C@@H](NC(C)=O)[C@@H](OP(=O)([O-])OP(=O)([O-])OC/C=C(/C)CC/C=C(/C)CC/C=C(/C)CC/C=C(/C)CC/C=C(/C)CC/C=C(/C)CC/C=C(/C)CC/C=C(/C)CC/C=C(\C)CC/C=C(\C)CCC=C(C)C)O[C@@H]2CO)O[C@H](CO)[C@@H](O)[C@@H]1O
- H(+) (MNXM1; mnx:PROTON), H, charge 1, SMILES [H+]
- UDP-N-acetyl-alpha-D-glucosamine (MNXM1104529; chebi:57705), C17H25N3O17P2, charge -2, SMILES CC(=O)N[C@H]1[C@@H](OP(=O)([O-])OP(=O)([O-])OC[C@H]2O[C@@H](N3C=CC(=O)NC3=O)[C@H](O)[C@@H]2O)O[C@H](CO)[C@@H](O)[C@@H]1O
- Und-PP-MurNAc-L-Ala-gamma-D-Glu-meso-DAP-D-Ala-D-Lac (MNXM1559549; metacycM:CPD-24847), C87H138N6O24P2, charge -4, SMILES CC(=O)N[C@H]1[C@@H](OP(=O)([O-])OP(=O)([O-])OC/C=C(/C)CC/C=C(/C)CC/C=C(/C)CC/C=C(/C)CC/C=C(/C)CC/C=C(/C)CC/C=C(/C)CC/C=C(/C)CC/C=C(\C)CC/C=C(\C)CCC=C(C)C)O[C@H](CO)[C@@H](O)[C@@H]1O[C@H](C)C(=O)N[C@@H](C)C(=O)N[C@H](CCC(=O)N[C@@H](CCC[C@@H]([NH3+])C(=O)[O-])C(=O)N[C@H](C)C(=O)O[C@H](C)C(=O)[O-])C(=O)[O-]
EC numbers: 2.4.1.227 (undecaprenyldiphospho-muramoylpentapeptide beta-N-acetylglucosaminyltransferase)

The same reaction in each source database:
- MetaCyc RXN-22611: Und-PP-MurNAc-L-Ala-gamma-D-Glu-meso-DAP-D-Ala-D-Lac + UDP-N-acetyl-alpha-D-glucosamine => Und-PP-[beta-D-GlcNAc-(1->4)]-MurNAc-L-Ala-gamma-D-Glu-meso-DAP-D-Ala-D-Lac + UDP + H+
